YWHAZ: pathway-derived functional interactions
Reactome functional interaction network. Organism: Homo sapiens.

YWHAZ acts on [activation, same complex, shared input] LNPEP, MAP2K1, MAP2K2, PIK3CA, PIK3R1.
YWHAZ acts on [activation] ATR, ATRIP, CEP164, CHEK1, CLSPN, CRTC2, HUS1, RAD1, RAD17, RAD9A, RFC2, RFC3, RFC4, RFC5, RPA1, RPA2, SLC2A4, TIMELESS, TIPIN, TOPBP1, VAMP2.
YWHAZ acts on and is acted on by [activation, same complex, same reaction, shared input] KSR1, RAF1.
YWHAZ acts on and is acted on by [activation] MAPK1, MAPK3.
YWHAZ inhibits (-) [inhibition, same complex, shared input] TSC2.
YWHAZ inhibits (-) [inhibition] RAP1A, RAP1B, RAP1GAP, SIPA1.
YWHAZ is acted on by [activation, same complex, same reaction, shared input] BRAF.
YWHAZ is acted on by [activation, same complex, shared input] XPO1.
YWHAZ is acted on by [activation, same reaction] HRAS, KRAS, NRAS.
YWHAZ is acted on by [activation] AKT1, CSNK1A1, CSNK1D, CSNK1E, CSNK1G1, CSNK1G2, CSNK1G3, MAPK11, MAPK14, MAPKAPK2, PIN1, PPP2CA, PPP2R1A, PPP2R2A, PPP2R2B, PRKACA, PRKCA, RAN.
YWHAZ is acted on by [catalysis] PPP3CC, PPP3R1.
YWHAZ is acted on by [expression control] E2F1, PAX5.
YWHAZ is functionally linked, without direction, to [same complex, same reaction, shared input] DDIT4, NOTCH4.
YWHAZ is functionally linked, without direction, to [same complex, shared input] AKT1S1, BAD, BCL2L1, CBY1, CDC25B, CDC25C, CDKN1B, CSF2, CSF2RA, CSF2RB, CTNNB1, DEPTOR, FN1, FOXO1, FOXO3, FOXO4, GP1BA, GP1BB, GP5, GP9, IL3, IL3RA, IL5, IL5RA, ITGA4, ITGA6, ITGB1, ITGB4, JAK2, KHSRP, MITF, MLST8, MST1, MST1R, MTOR, PIK3CB, PIK3CD, PXN, RPTOR, SHC1, SIK1, SIK3, TBC1D1, VWF.
YWHAZ is functionally linked, without direction, to [same complex] CALM3, TSC1.
YWHAZ is functionally linked, without direction, to [shared input] KPNA1, SFN, YWHAB, YWHAE, YWHAG, YWHAH, YWHAQ.
YWHAZ is inhibited by (-) [inhibition, same complex, same reaction, shared input] RAP1GAP2.
YWHAZ is inhibited by (-) [inhibition, same complex, shared input] TBC1D4.